MNXR197649: reaction in the MetaNetX namespace

Reaction: 3,5,7,9,11,13,15,17,19-nonaoxoicosanoate = 3,5-dioxo-6-[4,5,7-trihydroxy-3-(3-oxobutanoyl)naphthalen-2-yl]hexanoate + 2 H2O
Mass and charge balanced.
Compounds:
- 3,5,7,9,11,13,15,17,19-nonaoxoicosanoate (MNXM1372636; metacycM:CPD-12955), C20H21O11, charge -1, SMILES CC(=O)CC(=O)CC(=O)CC(=O)CC(=O)CC(=O)CC(=O)CC(=O)CC(=O)CC(=O)[O-]
- 3,5-dioxo-6-[4,5,7-trihydroxy-3-(3-oxobutanoyl)naphthalen-2-yl]hexanoate (MNXM147762; metacycM:CPD-16647), C20H17O9, charge -1, SMILES CC(=O)CC(=O)C1=C(CC(=O)CC(=O)CC(=O)[O-])C=C2C=C(O)C=C(O)C2=C1O
- H2O (WATER; mnx:WATER), H2O, charge 0, SMILES [H]O[H]

The same reaction in each source database:
- MetaCyc RXN-15413: 3,5,7,9,11,13,15,17,19-nonaoxoicosanoate => 3,5-dioxo-6-[4,5,7-trihydroxy-3-(3-oxobutanoyl)naphthalen-2-yl]hexanoate + 2 H2O
